Reaction: CPLX0-8059 = EII + PD01896
Not balanced or not checked.
Compounds:
- CPLX0-8059 (MNXM507183; seedM:cpd29174)
- EII (MNXM51882; seedM:cpd26466)
- PD01896 (MNXM588839; seedM:cpd29467)

The same reaction in each source database:
- ModelSEED: EII + PD01896 = CPLX0-8059

Names: RXN0-6469.c

Source identifiers: ModelSEED rxn28754
MetaNetX MNXR178492
